Relations of Homo sapiens DEFB126 in Comparative Toxicogenomics Database, through Pathway Commons

DEFB126 is affected by aflatoxin B1 [PMID 27153756]; benzo[a]pyrene [PMID 27901495]; cyclosporin A [PMID 27989131].